Organism: Helicobacter pylori (strain P12)

Member: Acyl carrier protein, gene acpP (HPP12_0566), UniProt B6JLE2
  Location: Cytoplasm
  Function: Carrier of the growing fatty acid chain in fatty acid biosynthesis.
  Evidence for the pathway: by sequence model
Member: Beta-ketoacyl-[acyl-carrier-protein] synthase III, gene fabH (HPP12_0203), UniProt B6JKD5, EC 2.3.1.180
  malonyl-[ACP] + acetyl-CoA + H(+) = 3-oxobutanoyl-[ACP] + CO2 + CoA [RHEA:12080]
  Location: Cytoplasm
  Function: Catalyzes the condensation reaction of fatty acid synthesis by the addition to an acyl acceptor of two carbons from malonyl-ACP. Catalyzes the first condensation reaction which initiates fatty acid synthesis and may therefore play a role in governing the total rate of fatty acid production. Possesses both acetoacetyl-ACP synthase and acetyl transacylase activities. Its substrate specificity determines the biosynthesis of branched-chain and/or straight-chain of fatty acids.
  Evidence for the pathway: by sequence model

Pathway: fatty acid biosynthesis (lipid metabolism) in Helicobacter pylori (strain P12).
